Pathway figure: Different potential routes of ADP-heptose and HBP; the newly discovered pathogen-associated molecular patterns (PAMPs) delivery into the host cell are shown
Paper: A Bittersweet Kiss of Gram-Negative Bacteria: The Role of ADP-Heptose in the Pathogenesis of Infection. Karolina Sidor, et al. Microorganisms. 2023 May;11(5). PMC10221265, F3
Possible Homo sapiens genes, matched automatically to the figure's text: AZU1, HDLBP, SLBP, STAM2, HEBP1, IRF6, ALPK1

Caption: Different potential routes of ADP-heptose and HBP; the newly discovered pathogen-associated molecular patterns (PAMPs) delivery into the host cell are shown. Solid lines in arrows indicate confirmed processes, while dotted lines indicate speculative pathways
